Pathway: 1,4-dihydroxy-2-naphthoate biosynthesis
Organism: Flavobacterium psychrophilum (strain ATCC 49511 / DSM 21280 / CIP 103535 / JIP02/86)

Class: Quinol/quinone metabolism

Sub-pathway: 1,4-dihydroxy-2-naphthoate from chorismate
Step 2 of 7: 2-succinyl-5-enolpyruvyl-6-hydroxy-3-cyclohexene-1-carboxylate synthase, gene menD (FP1676), UniProt A6H070, EC 2.2.1.9
  isochorismate + 2-oxoglutarate + H(+) = 5-enolpyruvoyl-6-hydroxy-2-succinyl-cyclohex-3-ene-1-carboxylate + CO2 [RHEA:25593]
  Cofactors: Mg(2+), Mn(2+), thiamine diphosphate
  Evidence for the pathway: by sequence model
